CST9 (SGD:S000004386)
GO-CAM causal activity model. Organism: Saccharomyces cerevisiae S288C.

Annotated activities:
- CST9 has SUMO transferase activity [direct assay: PMID 16847351]
- CST9 has chromatin binding; occurs in chromosome, centromeric region [direct assay: PMID 23593021]
- CST9 has chromatin binding; occurs in site of double-strand break; part of double-strand break repair via homologous recombination [mutant phenotype: PMID 23593021]
- CST9 acts in protein sumoylation [mutant phenotype: PMID 16847351]
- CST9 acts in synaptonemal complex assembly [mutant phenotype: PMID 10943844]
- CST9 acts in reciprocal meiotic recombination [mutant phenotype: PMID 15066280]
- CST9 acts in homologous chromosome pairing at meiosis [mutant phenotype: PMID 15805472]
- CST9 has zinc ion binding [automatically integrated combinatorial: PMID 30358795]
Other statements:
- CST9 (located in condensed nuclear chromosome) [direct assay: PMID 16782016]
- CST9 (located in nuclear chromosome) [direct assay: PMID 10943844]